hexadecanedioate(in) + ATP + H2O = hexadecanedioate(out) + ADP + phosphate + H(+)
Rhea reaction RHEA:67692

Left side:
- hexadecanedioate [hexadecanedioate(2−)] (inside): CHEBI:76276; formula C16H28O4, charge -2; SMILES O=C([O-])CCCCCCCCCCCCCCC(=O)[O-]
- ATP [ATP(4−)]: CHEBI:30616; formula C10H12N5O13P3, charge -4; SMILES Nc1ncnc2c1ncn2[C@@H]1O[C@H](COP(=O)([O-])OP(=O)([O-])OP(=O)([O-])[O-])[C@@H](O)[C@H]1O
- H2O [water]: CHEBI:15377; formula H2O, charge 0; SMILES O
Right side:
- hexadecanedioate [hexadecanedioate(2−)] (outside): CHEBI:76276; formula C16H28O4, charge -2; SMILES O=C([O-])CCCCCCCCCCCCCCC(=O)[O-]
- ADP [ADP(3−)]: CHEBI:456216; formula C10H12N5O10P2, charge -3; SMILES Nc1ncnc2c1ncn2[C@@H]1O[C@H](COP(=O)([O-])OP(=O)([O-])[O-])[C@@H](O)[C@H]1O
- phosphate [hydrogenphosphate]: CHEBI:43474; formula HO4P, charge -2; SMILES O=P([O-])([O-])O
- H(+) [hydron]: CHEBI:15378; formula H, charge 1; SMILES [H+]
Reaction SMILES (left to right): O=C([O-])CCCCCCCCCCCCCCC(=O)[O-].NC1=NC=NC2=C1N=CN2[C@@H]1O[C@H](COP(=O)([O-])OP(=O)([O-])OP(=O)([O-])[O-])[C@@H](O)[C@H]1O.[H]O[H]>>O=C([O-])CCCCCCCCCCCCCCC(=O)[O-].NC1=NC=NC2=C1N=CN2[C@@H]1O[C@H](COP(=O)([O-])OP(=O)([O-])[O-])[C@@H](O)[C@H]1O.O=P([O-])([O-])O.[H+]
Status: approved, transport across a membrane, chemically balanced.
Specific form of: a long-chain fatty acid(in) + ATP + H2O = a long-chain fatty acid(out) + ADP + phosphate + H(+) (RHEA:67684)

Enzymes curated in Swiss-Prot (3 proteins, 3 organisms):
- Homo sapiens (Human): ABCD3, ATP-binding cassette sub-family D member 3 (P28288; curator inference; PMID:24333844, PMID:29397936)
- Mus musculus (Mouse): Abcd3, ATP-binding cassette sub-family D member 3 (P55096; by similarity)
- Rattus norvegicus (Rat): Abcd3, ATP-binding cassette sub-family D member 3 (P16970; by similarity)

Literature: PMID:24333844
